Organism: Nitrobacter winogradskyi (strain ATCC 25391 / DSM 10237 / CIP 104748 / NCIMB 11846 / Nb-255)

Member: Bifunctional protein GlmU, gene glmU (Nwi_1784), UniProt Q3SRP6, EC 2.7.7.23, 2.3.1.157
  alpha-D-glucosamine 1-phosphate + acetyl-CoA = N-acetyl-alpha-D-glucosamine 1-phosphate + CoA + H(+) [RHEA:13725]
  N-acetyl-alpha-D-glucosamine 1-phosphate + UTP + H(+) = UDP-N-acetyl-alpha-D-glucosamine + diphosphate [RHEA:13509]
  Cofactors: Mg(2+)
  Location: Cytoplasm
  Function: Catalyzes the last two sequential reactions in the de novo biosynthetic pathway for UDP-N-acetylglucosamine (UDP-GlcNAc). The C-terminal domain catalyzes the transfer of acetyl group from acetyl coenzyme A to glucosamine-1-phosphate (GlcN-1-P) to produce N-acetylglucosamine-1-phosphate (GlcNAc-1-P), which is converted into UDP-GlcNAc by the transfer of uridine 5-monophosphate (from uridine 5-triphosphate), a reaction catalyzed by the N-terminal domain.
  Evidence for the pathway: by sequence model
Member: Lipid-A-disaccharide synthase, gene lpxB (Nwi_1846), UniProt Q3SRI5, EC 2.4.1.182
  a lipid X + a UDP-2-N,3-O-bis[(3R)-3-hydroxyacyl]-alpha-D-glucosamine = a lipid A disaccharide + UDP + H(+) [RHEA:67828]
  Function: Condensation of UDP-2,3-diacylglucosamine and 2,3-diacylglucosamine-1-phosphate to form lipid A disaccharide, a precursor of lipid A, a phosphorylated glycolipid that anchors the lipopolysaccharide to the outer membrane of the cell.
  Evidence for the pathway: by sequence model
Member: UDP-3-O-acylglucosamine N-acyltransferase 1, gene lpxD1 (Nwi_1850), UniProt Q3SRI1, EC 2.3.1.191
  a UDP-3-O-[(3R)-3-hydroxyacyl]-alpha-D-glucosamine + a (3R)-hydroxyacyl-[ACP] = a UDP-2-N,3-O-bis[(3R)-3-hydroxyacyl]-alpha-D-glucosamine + holo-[ACP] + H(+) [RHEA:53836]
  Function: Catalyzes the N-acylation of UDP-3-O-acylglucosamine using 3-hydroxyacyl-ACP as the acyl donor. Is involved in the biosynthesis of lipid A, a phosphorylated glycolipid that anchors the lipopolysaccharide to the outer membrane of the cell.
  Evidence for the pathway: by sequence model
Member: UDP-3-O-acylglucosamine N-acyltransferase 2, gene lpxD2 (Nwi_3100), UniProt Q3SMZ4, EC 2.3.1.191
  a UDP-3-O-[(3R)-3-hydroxyacyl]-alpha-D-glucosamine + a (3R)-hydroxyacyl-[ACP] = a UDP-2-N,3-O-bis[(3R)-3-hydroxyacyl]-alpha-D-glucosamine + holo-[ACP] + H(+) [RHEA:53836]
  Evidence for the pathway: by sequence model

Pathway: LPS lipid A biosynthesis (bacterial outer membrane biogenesis) in Nitrobacter winogradskyi (strain ATCC 25391 / DSM 10237 / CIP 104748 / NCIMB 11846 / Nb-255).
